Pathway figure: Dopamine postsynaptic signaling pathways
Paper: Cellular and synaptic mechanisms for Parkinson’s disease-related chronic pain. Jing-Shan Lu, et al. Mol Pain. 2021;17:1744806921999025. PMC8020085, Figure 3
Automatic matches of the figure's words to Homo sapiens gene names (unchecked): GRIN1, GRIN2A, GRIN2D, GRIN2B, GRIN2C, GRIN3A, GRIN3B, ADCY1, KRIT1, GRK2, FMR1, PKM, PRKACG, PRKAR1A, PRKAR2A, PRKAR2B, PRKACA, PRKACB, PRKAR1B, ATF2, CREB5, CREB3, CREB3L3, ATF1, CREB1, CREM, CREB3L2, CREB3L1, CREB3L4

Caption: Schematic of dopamine postsynaptic signaling pathways. Schematic shows the dopamine postsynaptic signaling pathways in cortical neurons. Once combined with dopamine released by dopaminergic projections, D1-like receptors stimulate the G proteins Gαs and Gαolf, which activates the AC-cAMP-PKA pathway. By contrast, D2-like receptors activate Gαi and Gαo proteins, which inhibit AC-cAMP-PKA activation. D2-mediated inhibition of AMPAR EPSCs involves inactivation of AC-cAMP-PKA pathway. This pathway is activated by D1 signaling to promote upregulation of AMPAR surface expression and conductance via phosphorylation. The FMRP interacted with GRK2 and modulated D1 signaling pathway. Both the AC-cAMP-PKA pathway and FMRP play significant roles in the presynaptic and postsynaptic mechanisms of chronic pain in pain related cortices. When the presynaptic dopamine decreased, the AC-cAMP-PKA pathway would be disinhibited, and enhanced the nociceptive transmission. CaM, calmodulin; cAMP, cyclic AMP; CREB, cAMP response element-binding protein; FMRP, fragile X mental retardation protein (encoded by Fmr1); GRK2, G protein-coupled receptor kinase 2; HCN, hyperpolarization-activated cyclic nucleotide-gated; L-VGCC, L-type voltage-gated calcium channel; PKA, protein kinase A; PKMζ, protein kinase Mζ.
